Pathway figure: Action of FDA-approved tumor-agnostic therapy
Paper: Histology Agnostic Drug Development: An Updated Review. Kevin Nguyen, et al. Cancers (Basel). 2024 Nov;16(21). PMC11544807, F3

Caption: Mechanism of action of FDA-approved tumor-agnostic therapy. This figure summarizes the basic mechanism of action regarding the FDA-approved tumor-agnostic therapies. Immune checkpoint inhibitor—PD-1 inhibitors: PD-1 is a receptor expressed on T cells, and its ligand, PD-L1, is expressed on cancer cells. When PD-1 binds to PD-L1, it suppresses the activity of cytotoxic T cells, allowing tumor cells to evade immune detection and proliferate unchecked. PD-1 inhibitors, such as pembrolizumab and dostarlimab, block this interaction, restoring T-cell activity and enhancing the immune system’s ability to detect and destroy cancer cells. Antibody-drug conjugate (ADC): Trastuzumab deruxtecan consists of a monoclonal antibody, a cytotoxic payload, and a linker. Upon binding to the HER2 receptor on the cancer cell surface, the ADC is internalized through endocytosis. Inside the cell, the endosome fuses with a lysosome, where the complex is degraded, releasing the cytotoxic drug. This payload damages the tumor’s DNA, effectively inhibiting cell proliferation and inducing cancer cell death. BRAF/MEK inhibitor combination: Dabrafenib (a BRAF inhibitor) combined with trametinib (a MEK inhibitor) targets the MAPK signaling pathway, a critical cascade of phosphorylation events involving RAS, BRAF, MEK, and ERK proteins. This pathway regulates cell proliferation, survival, and differentiation. In cancers with BRAF V600E mutations, abnormal activation of this pathway leads to uncontrolled tumor cell growth. By blocking the mutant BRAF protein and inhibiting MEK downstream, this combination therapy effectively disrupts hyperproliferation and prevents paradoxical activation of the MAPK pathway. NTRK fusion inhibitors and RET fusion inhibitors: Gene fusions involving the NTRK and RET genes lead to the production of constitutively active receptor tyrosine kinases, which continuously signal even in the absence of normal regulatory inputs. These aberrantly activated receptors stimulate key proliferative and survival pathways, including the MAPK and PI3K/AKT pathways, driving oncogenic signaling that promotes tumor growth, survival, and metastasis. Targeted therapies, such as NTRK inhibitors (e.g., larotrectinib and entrectinib) and RET inhibitors (e.g., selpercatinib and pralsetinib), block these fusion-driven tyrosine kinases, effectively halting tumor progression by disrupting these essential growth signals. Created by BioRender. Thein, K. (2024) BioRender.com/i35k906 (accessed on 12 March 2024)
